EC 2.7.1.40: pyruvate kinase (BRENDA) (part 11 of 17)
Reaction: ATP + pyruvate = ADP + phosphoenolpyruvate

Protein in Vibrio cholerae serotype O1: VC_2008 (Q9KQJ0), VC_0485 (Q9KUN0) [Guerrero-Mendiola 2017]
Natural substrates and products in Vibrio cholerae serotype O1: ADP + phosphoenolpyruvate -> ATP + pyruvate [Guerrero-Mendiola 2017]
Metals and ions in Vibrio cholerae serotype O1: Cs+ (activates, at saturating concentrations of PEP3-, ADP-Mg complex and free Mg2+, the Km for Cs+ is 13.5 mM) [Guerrero-Mendiola 2017]; K+ (K117 isozyme requires K+) [Guerrero-Mendiola 2017]; K+ (K117 isozyme requires K+, at saturating concentrations of PEP3-, ADP-Mg complex and free Mg2+, the Km for K+ is 8.5 mM) [Guerrero-Mendiola 2017]; Mg2+ (required for activity) [Guerrero-Mendiola 2017]; Mn2+ (the K+-independent enzyme, Mn2+ may mimic the allosteric effect of ribose 5-phosphate) [Guerrero-Mendiola 2017]; the pyruvate kinase isozyme sequences with Glu117 have been found to be K+-dependent, whereas those with Lys117 are K+-independent [Guerrero-Mendiola 2017]; the pyruvate kinase isozyme sequences with Glu117 have been found to be K+-dependent, whereas those with Lys117 are K+-independent. In comparison with other K+-dependent PKs, VcIPK exhibits higher kcat and 2-5fold lower Km for the monovalent cations. No activation by Na+ and Li+. VCIPK is a good example of type Ib activation by monovalent cations. In such a mechanism, M+ coordination is absolutely required for catalysis, where both kcat and kcat/Km increase hyperbolically with [K+] [Guerrero-Mendiola 2017]; NH4+ (activates, at saturating concentrations of PEP3-, ADP-Mg complex and free Mg2+, the Km for NH4+ is 2.7 mM) [Guerrero-Mendiola 2017]; Rb+ (activates, at saturating concentrations of PEP3-, ADP-Mg complex and free Mg2+, the Km for Rb+ is 5.9 mM) [Guerrero-Mendiola 2017]
Activators (+) in Vibrio cholerae serotype O1: AMP (slight activation) [Guerrero-Mendiola 2017]; fructose 1,6-bisphosphate (slight activation) [Guerrero-Mendiola 2017]; fructose 1,6-bisphosphate (slight activation, the isozyme with Glu117 is an active K+-dependent enzyme, at the same substrate concentration, its Vmax in the absence of fructose 1,6-bisphosphate is 80% of that with its effector. VcIPK is activated 31fold by fructose 1,6-bisphosphate) [Guerrero-Mendiola 2017]; fructose 2,6-bisphosphate [Guerrero-Mendiola 2017]; fructose 6-phosphate (slight activation) [Guerrero-Mendiola 2017]; fructose 6-phosphate (moderate activation) [Guerrero-Mendiola 2017]; glucose 6-phosphate (slight activation) [Guerrero-Mendiola 2017]; glucose 6-phosphate (VcIIPK is activated 159fold by glucose 6-phosphate) [Guerrero-Mendiola 2017]; ribose 5-phosphate (slight activation) [Guerrero-Mendiola 2017]; ribose 5-phosphate (Rib 5-P, VcIIPK is activated 200fold by ribose 5-phosphate. the pyruvate kinase with Lys117 is a K+-independent enzyme displaying an allosteric activation by ribose 5-phosphate. In the K+-independent enzyme, Mn2+ may mimic the allosteric effect of ribose 5-phosphate) [Guerrero-Mendiola 2017]; ribose 5-phosphate (the pyruvate kinase with Lys117 is a K+-independent enzyme displaying an allosteric activation by ribose 5-phosphate. In the K+-independent enzyme, Mn2+ may mimic the allosteric effect of ribose 5-phosphate) [Guerrero-Mendiola 2017]
Inhibitors (-) in Vibrio cholerae serotype O1: ADP-Cr2+ (a dead-end inhibitor; a dead-end inhibitor) [Guerrero-Mendiola 2017]; oxalate (a dead-end inhibitor; a dead-end inhibitor) [Guerrero-Mendiola 2017]
Ki in Vibrio cholerae serotype O1: 0.0078 mM for oxalate (pH 7.0, 25°C, recombinant non-His-tagged enzyme) [Guerrero-Mendiola 2017]; 0.071 mM for oxalate (pH 7.0, 25°C, recombinant non-His-tagged enzyme) [Guerrero-Mendiola 2017]; 1.1 mM for ADP-Cr2+ (pH 7.0, 25°C, recombinant non-His-tagged enzyme) [Guerrero-Mendiola 2017]; 1.3 mM for ADP-Cr2+ (pH 7.0, 25°C, recombinant non-His-tagged enzyme) [Guerrero-Mendiola 2017]
KM in Vibrio cholerae serotype O1: despite their different allosteric behavior, both isozymes display a rapid equilibrium random order kinetic mechanism. Kinetic analysis, detailed overview [Guerrero-Mendiola 2017]; 0.06 mM for phosphoenolpyruvate (pH 7.0, 25°C, recombinant non-His-tagged enzyme, in presence of fructose 1,6-bisphosphate) [Guerrero-Mendiola 2017]; 0.069 mM for phosphoenolpyruvate (pH 7.0, 25°C, recombinant His-tagged enzyme, in presence of fructose 1,6-bisphosphate) [Guerrero-Mendiola 2017]; 0.26 mM for ADP (pH 7.0, 25°C, recombinant His-tagged enzyme) [Guerrero-Mendiola 2017]; 0.27 mM for ADP (pH 7.0, 25°C, recombinant non-His-tagged enzyme) [Guerrero-Mendiola 2017]; 0.55 mM for phosphoenolpyruvate (pH 7.0, 25°C, recombinant His-tagged enzyme) [Guerrero-Mendiola 2017]; 0.68 mM for phosphoenolpyruvate (pH 7.0, 25°C, recombinant non-His-tagged enzyme) [Guerrero-Mendiola 2017]; 1 mM for phosphoenolpyruvate (pH 7.0, 25°C, recombinant His-tagged enzyme, in presence of glucose 6-phosphate) [Guerrero-Mendiola 2017]
Function in Vibrio cholerae serotype O1: physiological function (Vibrio cholerae has two isozymes that contribute to the pyruvate kinase activity: one K+-dependent constitutively active isozyme and another K+-independent isozyme with essential allosteric activation. The pyruvate kinase isozyme sequences with Glu117 have been found to be K+-dependent, whereas those with Lys117 are K+-independent) [Guerrero-Mendiola 2017]
Subunits in Vibrio cholerae serotype O1: homotetramer (4 * 50000, recombinant His-tagged VcIIPK, SDS-PAGE, 4 * 54914, recombinant His-tagged VcIIPK, mass spectrometry, 4 * 52333, VcIIPK, sequence calculation) [Guerrero-Mendiola 2017]; homotetramer (4 * 50000, recombinant His-tagged VcIPK, SDS-PAGE, 4 * 53138, recombinant His-tagged VcIPK, mass spectrometry, 4 * 50439, VcIPK, sequence calculation) [Guerrero-Mendiola 2017]
Molecular weight in Vibrio cholerae serotype O1: 200000 Da (recombinant His-tagged VcIIPK, native PAGE) [Guerrero-Mendiola 2017]; 200000 Da (recombinant His-tagged VcIPK, native PAGE) [Guerrero-Mendiola 2017]
pH optimum in Vibrio cholerae serotype O1: 7 (assay at) [Guerrero-Mendiola 2017]
Temperature optimum in Vibrio cholerae serotype O1: 25 °C (assay at) [Guerrero-Mendiola 2017]
Cloning in Vibrio cholerae serotype O1: recombinant expression of His-tagged isozyme PKI from pMCSG7/VcIPK plasmid in Escherichia coli strain BL21-CodonPlus (DE3)-RIL [Guerrero-Mendiola 2017]; recombinant expression of His-tagged isozyme PKII from pMCSG7/VcIIPK plasmid in Escherichia coli strain BL21-CodonPlus (DE3)-RIL [Guerrero-Mendiola 2017]
Purification in Vibrio cholerae serotype O1: recombinant His-tagged isozyme PKI from Escherichia coli strain BL21-CodonPlus (DE3)-RIL by nickel affinity chromatography and ammonium sulfate fraction, the tag cannot be cleaved, because the cleavage site is not accessible to the TEV protease, to 90% purity [Guerrero-Mendiola 2017]; recombinant His-tagged isozyme PKII from Escherichia coli strain BL21-CodonPlus (DE3)-RIL by nickel affinity chromatography and ammonium sulfate fraction, the tag cannot be cleaved, because the cleavage site is not accessible to the TEV protease, to 88% purity [Guerrero-Mendiola 2017]
Names used in Vibrio cholerae serotype O1: K+-dependent PK [Guerrero-Mendiola 2017]; K+-independent PK [Guerrero-Mendiola 2017]; VcIIPK [Guerrero-Mendiola 2017]; VcIPK [Guerrero-Mendiola 2017]; VC_0485 [Guerrero-Mendiola 2017]; VC_2008 [Guerrero-Mendiola 2017]

Protein in Streptococcus mutans: studied in [Abe 1982, Veith 2013]
Natural substrates and products in Streptococcus mutans: ATP + pyruvate -> ADP + phosphoenolpyruvate [Veith 2013]
Substrates and products in Streptococcus mutans: ADP + phosphoenolpyruvate -> ATP + pyruvate [Abe 1982]; CDP + phosphoenolpyruvate -> CTP + pyruvate (poor substrate) [Abe 1982]; CDP + phosphoenolpyruvate -> CTP + pyruvate (less effective than ADP) [Abe 1982]; GDP + phosphoenolpyruvate -> GTP + pyruvate (less effective than ADP) [Abe 1982]; IDP + phosphoenolpyruvate -> ITP + pyruvate (less effective than ADP) [Abe 1982]; TDP + phosphoenolpyruvate -> TTP + pyruvate (poor substrate) [Abe 1982]; UDP + phosphoenolpyruvate -> UTP + pyruvate (less effective than ADP) [Abe 1982]
Cofactors in Streptococcus mutans: AMP (not) [Abe 1982]; GMP (not) [Abe 1982]
Metals and ions in Streptococcus mutans: Ca2+ (not) [Abe 1982]; divalent cation (requirement) [Abe 1982]; divalent cation (requires both a divalent and a monovalent cation) [Abe 1982]; K+ (requirement) [Abe 1982]; K+ (only together with activating divalent cation) [Abe 1982]; Mg2+ (requirement) [Abe 1982]; Mn2+ (requirement) [Abe 1982]; Mn2+ (only together with K+) [Abe 1982]; monovalent cation (requirement) [Abe 1982]; monovalent cation (requires both a divalent and a monovalent cation) [Abe 1982]; absolute requirement for a bivalent and a monovalent cation with Mg2+ and K+ fulfilling this [Abe 1982]; no activation by Li+ [Abe 1982]; Na+ (not) [Abe 1982]; NH4+ (requirement) [Abe 1982]; NH4+ (can replace K+) [Abe 1982]; NH4+ (only together with activating divalent cation) [Abe 1982]
Activators (+) in Streptococcus mutans: D-fructose 1,6-diphosphate (not) [Abe 1982]; D-glucose 6-phosphate (requirement) [Abe 1982]; D-ribose 5-phosphate (activation) [Abe 1982]; D-Ribulose 1,5-diphosphate (not) [Abe 1982]; glyceraldehyde 3-phosphate (not) [Abe 1982]; no activation by glucose 1,6-diphosphate, 5'-IMP, 2',3'-AMP, 2',3'-GMP, 2',3'-UMP [Abe 1982]; fructose 1,6-bisphosphate [Veith 2013]
Inhibitors (-) in Streptococcus mutans: phosphate (at high concentrations; strong) [Abe 1982]
KM in Streptococcus mutans: kinetic parameters [Abe 1982]; 0.026 mM for GDP (pH 7.5) [Abe 1982]; 0.04-0.063 mM for phosphoenolpyruvate (pH 7.5) [Abe 1982]; 0.049-0.1 mM for IDP [Abe 1982]; 0.22 mM for phosphoenolpyruvate (in the presence of glucose 6-phosphate, at pH 7.5) [Abe 1982]; 0.25-0.26 mM for GDP (UDP, at pH 7.5) [Abe 1982]; 0.39 mM for ADP (in the presence of glucose 6-phosphate, pH 7.5) [Abe 1982]
Source tissue in Streptococcus mutans: cell culture [Abe 1982]
Subunits in Streptococcus mutans: tetramer (4 * 44000, SDS-PAGE) [Abe 1982]
Molecular weight in Streptococcus mutans: 44000 Da (4 * 44000, SDS-PAGE) [Abe 1982]; 180000-190000 Da (gel filtration) [Abe 1982]
pH optimum in Streptococcus mutans: 6.8-7.7 [Abe 1982]
Stability in Streptococcus mutans: dialysis for 20 h against 40 mM Tris-HCl, Tris-maleate or morpholinepropanesulfonic acid-NaOH buffer, pH 7, inactivates, but stable to dialysis against phosphate buffer, pH 7 [Abe 1982]; phosphate restores activity of dialyzed, partially purified, not fully purified, enzyme preparations [Abe 1982]
Storage in Streptococcus mutans: 4°C, in 40 mM potassium phosphate buffer, pH 7, 10 mM 2-mercaptoethanol, 3 months [Abe 1982]
Names used in Streptococcus mutans: PYK [Veith 2013]

Protein in Corynebacterium glutamicum: strain ATCC 13032 lysCfbr [Becker 2008]; pyk (Q46078), Cgl2910 (Q8NLN1) [Chai 2016]
Natural substrates and products in Corynebacterium glutamicum: ADP + phosphoenolpyruvate -> ATP + pyruvate [Chai 2016]
Substrates and products in Corynebacterium glutamicum: ADP + phosphoenolpyruvate -> ATP + pyruvate [Becker 2008]
Cofactors in Corynebacterium glutamicum: ADP [Becker 2008]
Metals and ions in Corynebacterium glutamicum: Co2+ (activates) [Chai 2016]; K+ (Pyk2 is co-dependent on Mn2+ and K+) [Chai 2016]; Li+ (can substitute for K+ by 38%) [Chai 2016]; Mn2+ (activates) [Chai 2016]; Mn2+ (Pyk2 is co-dependent on Mn2+ and K+) [Chai 2016]; isozyme Pyk2 exhibits an absolute dependence on Mn2+ together with a monovalent cation. The maximum activity of Pyk2 is detected in the presence of 5 mM Mn2+ and 100 mM K+. When NH4 +, Na+, or Li+ is substituted for K+, the relative activities of Pyk2 are maintained at 73, 51, and 38%, respectively [Chai 2016]; Pyk1 exhibits high catalytic activity using Mn2+ or Co2+ as a cation, Pyk1 only uses Mn2+ or Co2+ as cations [Chai 2016]; Na+ (can substitute for K+ by 51%) [Chai 2016]; NH4+ (can substitute for K+ by 73%) [Chai 2016]
Activators (+) in Corynebacterium glutamicum: AMP [Chai 2016]; fructose 1,6-bisphosphate (FBP, allosteric regulation, Pyk2 is dependent on FBP activation) [Chai 2016]; glucose-6-phosphate (G6P) has no significant effect on the S0.5 and kcat of Pyk2 [Chai 2016]
Inhibitors (-) in Corynebacterium glutamicum: ATP (allosteric regulation) [Chai 2016]; glucose-6-phosphate (G6P) has no significant effect on the S0.5 and kcat of Pyk2 [Chai 2016]
KM in Corynebacterium glutamicum: isozyme Pyk2 has a relatively lower affinity for ADP compared to isozyme Pyk1 [Chai 2016]; 0.07 mM for ADP (pH 7.0, 35°C) [Chai 2016]; 0.33 mM for ADP (pH 7.0, 35°C) [Chai 2016]; 4.58 mM for phosphoenolpyruvate (pH 7.0, 35°C) [Chai 2016]
kcat in Corynebacterium glutamicum: 4.36 s-1 for ADP (pH 7.0, 35°C) [Chai 2016]; 5.58 s-1 for phosphoenolpyruvate (pH 7.0, 35°C) [Chai 2016]
kcat/KM in Corynebacterium glutamicum: 1.22 mM-1 s-1 for phosphoenolpyruvate (pH 7.0, 35°C) [Chai 2016]; 13.2 mM-1 s-1 for ADP (pH 7.0, 35°C) [Chai 2016]
Specific activity in Corynebacterium glutamicum: 1.64 µmol/min/mg (purified recombinant enzyme, pH 7.0, 35°C) [Chai 2016]
Function in Corynebacterium glutamicum: evolution (although Corynebacterium glutamicum is assumed to possess only one Pyk (pyk1, NCgl2008), NCgl2809 is annotated as a pyruvate kinase with an unknown role. NCgl2809 is identified as encoding pyruvate kinase (pyk2) in Corynebacterium glutamicum) [Chai 2016]; malfunction (complementation of the DELTApyk1DELTApyk2 strain with the pyk2 gene restores its growth on D-ribose, which demonstrates that Pyk2 can substitute for Pyk1 in vivo. Under oxygen deprivation, pyk1 or pyk2 deficiency decreases the generation of lactic acid, and the overexpression of either pyk1 or pyk2 increases the production of lactic acid as the activity of Pyk increases. Fed-batch fermentation of the pyk2-overexpressing WTDELTApyk1 strain produces 60.27 g/l of lactic acid, which is a 47% increase compared to the parent strain under oxygen deprivation) [Chai 2016]; malfunction (deletion of pyk1 results in marginal Pyk activity that is below the detection limit. Complementation of the DELTApyk1DELTApyk2 strain with the pyk2 gene restores its growth on D-ribose, which demonstrates that Pyk2 can substitute for Pyk1 in vivo. Under oxygen deprivation, pyk1 or pyk2 deficiency decreases the generation of lactic acid, and the overexpression of either pyk1 or pyk2 increases the production of lactic acid as the activity of Pyk increases) [Chai 2016]; physiological function (pyruvate kinase (Pyk) catalyzes the generation of pyruvate and ATP in glycolysis and functions as a key switch in the regulation of carbon flux distribution. Both the substrates and products of Pyk are involved in the tricarboxylic acid cycle, anaplerosis and energy anabolism, which places Pyk at a primary metabolic intersection) [Chai 2016]; physiological function (pyruvate kinase (Pyk) catalyzes the generation of pyruvate and ATP in glycolysis and functions as a key switch in the regulation of carbon flux distribution. Both the substrates and products of Pyk are involved in the tricarboxylic acid cycle, anaplerosis and energy anabolism, which places Pyk at a primary metabolic intersection. Pyk2 functions as a pyruvate kinase and contributes to the increased level of Pyk activity under oxygen deprivation. The catalytic activity of Pyk2 is allosterically regulated by fructose 1,6-bisphosphate activation and ATP inhibition) [Chai 2016]
Expression in Corynebacterium glutamicum: up-regulated (the mRNA level of pyk2 in the wild-type strain under oxygen deprivation is 14.24fold higher than that under aerobic conditions. Expression of pyk2 is induced under oxygen deprivation) [Chai 2016]
Variants in Corynebacterium glutamicum: construction of single deletion mutants DELTApyk1 and DELTApyk2, and of the double deletion mutant DELTApyk1DELTApyk2, complementation of the DELTApyk1DELTApyk2 strain with the pyk2 gene [Chai 2016]; construction of single deletion mutants DELTApyk1 and DELTApyk2, and of the double deletion mutant DELTApyk1DELTApyk2. Deletion of pyk1 results in marginal Pyk activity that is below the detection limit, complementation of the DELTApyk1DELTApyk2 strain with the pyk2 gene [Chai 2016]
Subunits in Corynebacterium glutamicum: homohexamer (6 * 67572, sequence calculation) [Chai 2016]; a long extra N-terminal sequence of 120 amino acids makes Pyk2 (67.6 kDa) larger than other typical bacterial Pyks (51 kDa), most other Pyk2s are homotetramers, enzyme structure comparisons [Chai 2016]
Molecular weight in Corynebacterium glutamicum: 430881 Da (gel filtration) [Chai 2016]
pH optimum in Corynebacterium glutamicum: 7 [Chai 2016]
pH range in Corynebacterium glutamicum: 6-9 (over 80% of maximal activity within this range, profile overview) [Chai 2016]
Temperature optimum in Corynebacterium glutamicum: 35 °C [Chai 2016]
Temperature range in Corynebacterium glutamicum: 20-50 °C (activity range, profile overview) [Chai 2016]
Cloning in Corynebacterium glutamicum: gene pyk2, recombinant expression of N-terminally His6-tagged enzyme in Escherichia coli strain BL21(DE3) [Chai 2016]
Purification in Corynebacterium glutamicum: recombinant N-terminally His6-tagged enzyme 12.81fold from Escherichia coli strain BL21(DE3) by nickel affinity and ion exchange chromatography [Chai 2016]
Names used in Corynebacterium glutamicum: NCgl2008 (locus name) [Chai 2016]; NCgl2809 (locus name) [Chai 2016]; PYK [Chai 2016]; Pyk1 [Chai 2016]; Pyk2 [Chai 2016]

Protein in Urocitellus richardsonii: studied in [Bell 2018]
Natural substrates and products in Urocitellus richardsonii: ADP + phosphoenolpyruvate -> ATP + pyruvate [Bell 2018]
Metals and ions in Urocitellus richardsonii: K+ (activates, torpid PK is significantly more sensitive to KCl with a Ka that is 69% less than the corresponding Ka from the euthermic animal) [Bell 2018]; Mg2+ (required, no difference between euthermic and torpid PK responses to MgCl2) [Bell 2018]
Activators (+) in Urocitellus richardsonii: citrate does not have any effect on PK activity at concentrations up to 10 mM. fructose 1,6-bisphoaphate also shows little propensity to effect PK activity under the conditions of this experiment up to a concentration of 10 mM [Bell 2018]
Inhibitors (-) in Urocitellus richardsonii: ATP (torpid PK is significantly less susceptible to ATP inhibition at 5 and 35°C, with about 5fold and 2fold higher I50 ATP, respectively, as compared to the euthermic values) [Bell 2018]; guanidine hydrochloride (GnHCl) [Bell 2018]; citrate does not have any effect on PK activity at concentrations up to 10 mM. F16P2 also shows little propensity to effect PK activity under the conditions of this experiment up to a concentration of 10 mM [Bell 2018]; Urea [Bell 2018]
IC50 in Urocitellus richardsonii: 130 mM for guanidine hydrochloride (torpid enzyme, pH 7.0, 35°C) [Bell 2018]; 350 mM for guanidine hydrochloride (torpid enzyme, pH 7.0, 5°C) [Bell 2018]; 376 mM for guanidine hydrochloride (euthermic enzyme, pH 7.0, 5°C) [Bell 2018]; 443 mM for guanidine hydrochloride (euthermic enzyme, pH 7.0, 25°C/room temperature) [Bell 2018]; 550 mM for guanidine hydrochloride (torpid enzyme, pH 7.0, 25°C/room temperature) [Bell 2018]; 600 mM for Urea (torpid enzyme, pH 7.0, 35°C) [Bell 2018]; 900 mM for Urea (euthermic enzyme, pH 7.0, 5°C) [Bell 2018]; 1190 mM for Urea (torpid enzyme, pH 7.0, 25°C/room temperature) [Bell 2018]; 1260 mM for Urea (euthermic enzyme, pH 7.0, 25°C/room temperature) [Bell 2018]; 1728 mM for Urea (torpid enzyme, pH 7.0, 5°C) [Bell 2018]
KM in Urocitellus richardsonii: torpid pyruvate kinase (PK) displays a nearly threefold increase in Km PEP as compared to control PK when assayed at 5°C [Bell 2018]; 0.025 mM for phosphoenolpyruvate (purified enzyme, pH 7.0, 5°C) [Bell 2018]; 0.033 mM for phosphoenolpyruvate (purified enzyme, pH 7.0, 35°C) [Bell 2018]; 0.048 mM for phosphoenolpyruvate (purified enzyme, pH 7.0, 25°C/room temperature) [Bell 2018]; 0.32 mM for ADP (purified enzyme, pH 7.0, 5°C) [Bell 2018]; 0.44 mM for ADP (purified enzyme, pH 7.0, 35°C) [Bell 2018]; 0.57 mM for ADP (purified enzyme, pH 7.0, 25°C/room temperature) [Bell 2018]
kcat in Urocitellus richardsonii: 15.3 s-1 for ADP (purified enzyme, pH 7.0, 5°C) [Bell 2018]; 15.3 s-1 for phosphoenolpyruvate (purified enzyme, pH 7.0, 5°C) [Bell 2018]; 56 s-1 for ADP (purified enzyme, pH 7.0, 25°C/room temperature) [Bell 2018]; 56 s-1 for phosphoenolpyruvate (purified enzyme, pH 7.0, 25°C/room temperature) [Bell 2018]; 360 s-1 for ADP (purified enzyme, pH 7.0, 35°C) [Bell 2018]; 360 s-1 for phosphoenolpyruvate (purified enzyme, pH 7.0, 35°C) [Bell 2018]
kcat/KM in Urocitellus richardsonii: 6-12 mM-1 s-1 for phosphoenolpyruvate (purified enzyme, pH 7.0, 5°C) [Bell 2018]; 47.8 mM-1 s-1 for ADP (purified enzyme, pH 7.0, 5°C) [Bell 2018]; 98.25 mM-1 s-1 for ADP (purified enzyme, pH 7.0, 25°C/room temperature) [Bell 2018]; 818.2 mM-1 s-1 for ADP (purified enzyme, pH 7.0, 35°C) [Bell 2018]; 1166.7 mM-1 s-1 for phosphoenolpyruvate (purified enzyme, pH 7.0, 25°C/room temperature) [Bell 2018]; 10909.1 mM-1 s-1 for phosphoenolpyruvate (purified enzyme, pH 7.0, 35°C) [Bell 2018]
Specific activity in Urocitellus richardsonii: 390 µmol/min/mg (purified enzyme, pH 7.0, 37°C) [Bell 2018]
Function in Urocitellus richardsonii: malfunction (skeletal muscle PK from the Richardson's ground squirrel may be regulated posttranslationally between the euthermic and torpid states, and this may inhibit PK functioning during torpor in accordance with the decrease in glycolytic rate during dormancy) [Bell 2018]; metabolism (pyruvate kinase (PK) is a key member of the glycolytic pathway. Ground squirrel torpor during winter hibernation is characterized by numerous physiological and biochemical changes, including alterations to fuel metabolism. During torpor, many tissues switch from carbohydrate to lipid catabolism, often by regulating key enzymes within glycolytic and lipolytic pathways) [Bell 2018]; physiological function (the skeletal muscle pyruvate kinase from the hibernating ground squirrel shows potential regulation by posttranslational modification during torpor. Torpid pyruvate kinase (PK) displays a nearly threefold increase in Km PEP as compared to control PK when assayed at 5°C. Torpid PK is significantly more phosphorylated than the euthermic control. PK from the torpid condition is also shown to possess nearly twofold acetyl content as compared to control PK) [Bell 2018]
Source tissue in Urocitellus richardsonii: skeletal muscle [Bell 2018]
Post-translational modification in Urocitellus richardsonii: acylation (pyruvate kinase (PK) from the torpid condition is shown to possess nearly twofold acetyl content as compared to control PK) [Bell 2018]; phosphoprotein (torpid pyruvate kinase (PK) is significantly more phosphorylated than the euthermic control) [Bell 2018]
Subunits in Urocitellus richardsonii: x * 57000, SDS-PAGE [Bell 2018]
pH optimum in Urocitellus richardsonii: 7 (assay at) [Bell 2018]
Temperature optimum in Urocitellus richardsonii: 37 °C (assay at) [Bell 2018]
Purification in Urocitellus richardsonii: native enzyme 390fold from skeletal muscle by cation exchange chromatography and affinity chromatography [Bell 2018]

Protein in Lactococcus lactis: studied in [Crow 1982, Collins 1974, Veith 2013]
Natural substrates and products in Lactococcus lactis: ATP + pyruvate -> ADP + phosphoenolpyruvate [Veith 2013]
Substrates and products in Lactococcus lactis: ADP + phosphoenolpyruvate -> ATP + pyruvate (best nucleoside diphosphate substrate) [Crow 1982]; GDP + phosphoenolpyruvate -> GTP + pyruvate (less effective than ADP) [Crow 1982]; ADP + phosphoenolpyruvate -> ATP + pyruvate [Collins 1974]
Metals and ions in Lactococcus lactis: Co2+ (activation) [Crow 1982]; divalent cation (requirement) [Crow 1982]; K+ (requirement) [Crow 1982]; K+ (as good as NH4+) [Crow 1982]; Mg2+ (no activity in the absence of sugar phosphate activator) [Crow 1982]; Mn2+ (best activator) [Crow 1982]; Mn2+ (activation) [Crow 1982]; Mn2+ (the activity of the sugar phosphate-activated enzyme is reduced to 50% if Mn2+ is omitted) [Crow 1982]; monovalent cation (requirement) [Crow 1982]; NH4+ (requirement) [Crow 1982]; NH4+ (as good as K+) [Crow 1982]
Activators (+) in Lactococcus lactis: D-fructose 1,6-diphosphate (activation) [Crow 1982]; D-fructose 1,6-diphosphate (requirement with Mg2+) [Crow 1982]; D-fructose 1,6-diphosphate (with Mn2+) [Crow 1982]; D-fructose 6-phosphate (requirement with Mg2+, activation with Mn2+) [Crow 1982]; D-glucose 6-phosphate (requirement with Mg2+, activation with Mn2+) [Crow 1982]; D-ribose 5-phosphate (requirement with Mg2+, activation with Mn2+) [Crow 1982]; D-tagatose 1,6-diphosphate (requirement with Mg2+, activation with Mn2+) [Crow 1982]; D-tagatose 6-phosphate (requirement with Mg2+, activation with Mn2+) [Crow 1982]; dihydroxyacetone phosphate (activation) [Crow 1982]; dihydroxyacetone phosphate (requirement with Mg2+) [Crow 1982]; dihydroxyacetone phosphate (with Mn2+) [Crow 1982]; erythrose 4-phosphate (requirement with Mg2+, activation with Mn2+) [Crow 1982]; glyceraldehyde 3-phosphate (activation) [Crow 1982]; glyceraldehyde 3-phosphate (requirement with Mg2+) [Crow 1982]; glyceraldehyde 3-phosphate (with Mn2+) [Crow 1982]; phosphorylated hexoses (activation) [Crow 1982]; phosphorylated hexoses (requirement with Mg2+) [Crow 1982]; phosphorylated hexoses (with Mn2+) [Crow 1982]; fructose 1,6-bisphosphate [Veith 2013]
Inhibitors (-) in Lactococcus lactis: AMP (in a cooperative manner with ATP) [Crow 1982]; ATP (in a cooperative manner with AMP) [Crow 1982]; phosphate (strong) [Crow 1982]; sulfate [Crow 1982]
KM in Lactococcus lactis: 0.098-0.1 mM for GDP [Crow 1982]
Source tissue in Lactococcus lactis: cell culture [Crow 1982, Collins 1974]
Molecular weight in Lactococcus lactis: 235000 Da (equilibrium sedimentation) [Crow 1982]
pH optimum in Lactococcus lactis: 7.5 [Crow 1982]
Temperature optimum in Lactococcus lactis: 25 °C (assay at) [Crow 1982]
Names used in Lactococcus lactis: PYK [Veith 2013]

Protein in Plasmodium falciparum: studied in [Chan 2005]; PF3D7_0626800 (C6KTA4) [Maeda 2009, Zhong 2020]
Natural substrates and products in Plasmodium falciparum: ADP + phosphoenolpyruvate -> ATP + pyruvate (the enzyme is expressed during the intraerythrocytic-stage of its developlental cycle that may play important metabolic roles during infection) [Chan 2005]; ADP + phosphoenolpyruvate => ATP + pyruvate [Maeda 2009]; ADP + phosphoenolpyruvate -> ATP + pyruvate [Zhong 2020]
Substrates and products in Plasmodium falciparum: ADP + phosphoenolpyruvate -> ATP + pyruvate (important role of pyruvate kinase during malarial infection) [Chan 2005]
Cofactors in Plasmodium falciparum: ADP [Maeda 2009]
Activators (+) in Plasmodium falciparum: enzyme is not affected by fructose-1,6-bisphosphate and glucose 6-phosphate [Chan 2005]; glucose 6-phosphate (G6P, an activator increasing the apparent maximal velocity of isozyme PYK-I, 1.5fold activation at 5 mM without affecting the affinity and cooperativity towards the PEP substrate. The binding of glucose 6-phosphate and oxalate, which potentially lock the enzyme in its active state, increase the thermal stability of the enzyme. PfPYK might be a V-type allosteric enzyme with respect to G6P. In silico docking of the activator G6P to the canonical effector site, the phosphate group of G6P forms a number of favorable interactions with the PO4-2 motif) [Zhong 2020]; no effects by fructose 1,6-bisphosphate or fructose 2,6-bisphosphate on the enzyme activity [Zhong 2020]
Inhibitors (-) in Plasmodium falciparum: ATP [Chan 2005]; citrate (noncompetitive with respect to ADP) [Chan 2005]; pyridoxal 5'-phosphate (1 mM) [Chan 2005]; citrate (citrate at 2 mM inhibits GST-tagged PfPYK activity by over 90%, citrate slightly decreases the affinity for the PEP substrate, with no obvious change in the apparent kcat) [Zhong 2020]; no effects by fructose 1,6-bisphosphate or fructose 2,6-bisphosphate on the enzyme activity [Zhong 2020]; oxalate (the binding of glucose 6-phosphate and oxalate, which potentially lock the enzyme in its active state, increase the thermal stability of the enzyme) [Zhong 2020]; suramin [Zhong 2020]
Ki in Plasmodium falciparum: 0.8 mM for citrate (with respect to ADP) [Chan 2005]
IC50 in Plasmodium falciparum: 0.149 mM for oxalate (pH and temperature not specified in the publication) [Zhong 2020]
KM in Plasmodium falciparum: 0.12 mM for ADP [Chan 2005]; 0.19 mM for phosphoenolpyruvate [Chan 2005]; allosteric mechanism and structural changes, overview [Zhong 2020]; 0.00017 mM for ADP (pH and temperature not specified in the publication) [Zhong 2020]; 0.00039 mM for ADP (in presence of inhibitor suramin, pH and temperature not specified in the publication) [Zhong 2020]
Function in Plasmodium falciparum: metabolism (type-II pyruvate kinase is involved in fatty acid type-II biosynthesis) [Maeda 2009]; comparisons of isozyme PYK-I structures in the active R-state and inactive T-state reveal a rock-and-lock allosteric mechanism regulated by rigid-body rotations of each subunit in the tetramer. It is likely that the GST-tag on the recombinant enzyme partially hinders or affects conformational changes occurring in the PfPYK-I tetramer, which are crucial for allosteric regulation. Structure-function analysis, overview [Zhong 2020]
Localisation in Plasmodium falciparum: apicoplast [Maeda 2009]; mitochondrion [Maeda 2009]
Subunits in Plasmodium falciparum: homotetramer (4 * 80000, SDS-PAGE) [Chan 2005]; homotetramer (4 * 55000, PYK-I, SDS-PAGE) [Zhong 2020]; structure-function analysis, overview [Zhong 2020]
Molecular weight in Plasmodium falciparum: 80000 Da (4 * 80000, SDS-PAGE) [Chan 2005]
pI in Plasmodium falciparum: 7.5 (calculation from amino acid sequence) [Chan 2005]
Thermal stability in Plasmodium falciparum: the binding of glucose 6-phosphate and oxalate, which potentially lock the enzyme in its active state, increase the thermal stability of the enzyme [Zhong 2020]
Crystal structure in Plasmodium falciparum: purified isozyme PYK-I in complex with substrate analogue oxalate, activator glucose 6-phosphate, and product ATP, hanging drop vapour diffusion method, mixing of 0.001 ml of protein solution and 500 nl of 20 mM ligand solution, with 0.0015 ml of reservoir solution containing 12% PEG 8000, 10-20% glycerol, 50 mM TEA, pH 7.2, 100 mM KCl, and 50 mM MgCl2, and equilibration against 1 ml of reservoir solution, X-ray diffraction structure determination and analysis, molecular replacement using the structure obtained from the deposited T-state PfPYK (PDB ID 3KHD) as template, molecular modelling [Zhong 2020]
Cloning in Plasmodium falciparum: expression in Escherichia coli [Chan 2005]; expressed in a wheat germ cell-free expression system [Maeda 2009]; gene PF3D7_1037100, sequence comparisons, recombinant expression of GST-tagged enzyme in Escherichia coli. It is likely that the GST-tag partially hinders or affects conformational changes occurring in the PfPYK-I tetramer, which are crucial for allosteric regulation [Zhong 2020]
Purification in Plasmodium falciparum: glutathione Sepharose column chromatography [Maeda 2009]
Names used in Plasmodium falciparum: pfPyrK [Chan 2005]; PyKII [Maeda 2009]; pyruvate kinase type-II [Maeda 2009]; PfPYK [Zhong 2020]; PYK [Zhong 2020]; PYK-I [Zhong 2020]

References:
[Crow 1982] Crow, V.L.; Pritchard, G.G. Pyruvate kinase from Streptococcus lactis (1982), Methods Enzymol., 90, 165-170.
[Abe 1982] Abe, K.; Yamada, T. Purification and properties of pyruvate kinase from Streptococcus mutans (1982), J. Bacteriol., 149, 299-305.
[Collins 1974] Collins, L.B.; Thomas, T.D. Pyruvate kinase of Streptococcus lactis (1974), J. Bacteriol., 120, 52-58.
[Chan 2005] Chan, M.; Sim, T.S. Functional analysis, overexpression, and kinetic characterization of pyruvate kinase from Plasmodium falciparum (2005), Biochem. Biophys. Res. Commun., 326, 188-196.
[Becker 2008] Becker, J.; Klopprogge, C.; Wittmann, C. Metabolic responses to pyruvate kinase deletion in lysine producing Corynebacterium glutamicum (2008), Microb. Cell Fact., 7, 8-8.
[Maeda 2009] Maeda, T.; Saito, T.; Harb, O.S.; Roos, D.S.; Takeo, S.; Suzuki, H.; Tsuboi, T.; Takeuchi, T.; Asai, T. Pyruvate kinase type-II isozyme in Plasmodium falciparum localizes to the apicoplast (2009), Parasitol. Int., 58, 101-105.
[Veith 2013] Veith, N.; Feldman-Salit, A.; Cojocaru, V.; Henrich, S.; Kummer, U.; Wade, R.C. Organism-adapted specificity of the allosteric regulation of pyruvate kinase in lactic acid bacteria (2013), PLoS Comput. Biol., 9, e1003159.
[Zhong 2020] Zhong, W.; Li, K.; Cai, Q.; Guo, J.; Yuan, M.; Wong, Y.H.; Walkinshaw, M.D.; Fothergill-Gilmore, L.A.; Michels, P.A.M.; Dedon, P.C.; Lescar, J. Pyruvate kinase from Plasmodium falciparum structural and kinetic insights into the allosteric mechanism (2020), Biochem. Biophys. Res. Commun., 532, 370-376 .
[Chai 2016] Chai, X.; Shang, X.; Zhang, Y.; Liu, S.; Liang, Y.; Zhang, Y.; Wen, T. A novel pyruvate kinase and its application in lactic acid production under oxygen deprivation in Corynebacterium glutamicum (2016), BMC Biotechnol., 16, 79 .
[Bell 2018] Bell, R.A.V.; Storey, K.B. Purification and characterization of skeletal muscle pyruvate kinase from the hibernating ground squirrel, Urocitellus richardsonii potential regulation by posttranslational modification during torpor (2018), Mol. Cell. Biochem., 442, 47-58 .
[Guerrero-Mendiola 2017] Guerrero-Mendiola, C.; Garcia-Trejo, J.J.; Encalada, R.; Saavedra, E.; Ramirez-Silva, L. The contribution of two isozymes to the pyruvate kinase activity of Vibrio cholerae one K+-dependent constitutively active and another K+-independent with essential allosteric activation (2017), PLoS ONE, 12, e0178673 .